G protein complex (PTHR1, GNB1, GNG2)

Organism: Homo sapiens

Subunits
Guanine nucleotide-binding protein G(I)/G(S)/G(T) subunit beta-1 (GNB1, UniProt P62873). Guanine nucleotide-binding proteins (G proteins) are involved as a modulator or transducer in various transmembrane signaling systems. The beta and gamma chains are required for the GTPase activity, for replacement of GDP by GTP, and for G protein-effector interaction.
Gγ (GNG2, UniProt P59768). Guanine nucleotide-binding protein G(I)/G(S)/G(O) subunit gamma-2 is a guanine nucleotide-binding proteins (G protein) involved as a modulator or transducer in various transmembrane signaling systems. The beta and gamma chains are required for the GTPase activity, for replacement of GDP by GTP, and for G protein- effector interaction
Parathyroid hormone/parathyroid hormone-related peptide receptor (PTH1R, UniProt Q03431). This is a receptor for parathyroid hormone and for parathyroid hormone-related peptide. The activity of this receptor is mediated by G proteins which activate adenylyl cyclase and also a phosphatidylinositol-calcium second messenger system